In vitro reconstitution of the PDCzm-slr1192 pathway
Combinatory strategy for characterizing and understanding the ethanol synthesis pathway in cyanobacteria cell factories. Guodong Luan, et al. Biotechnol Biofuels. 2015;8:184. PMC4654843, F1

In vitro reconstitution of the PDCzm-slr1192 pathway. a Overview of the in vitro reconstitution process. b Catalytic process of PDCzm-slr1192 and the mechanisms for velocity calculation. Equal moles of NADPH would be consumed by slr1192 during the ethanol synthesis process, and NADPH has an absorbance peak at 340 nm, so the consumption speed of NADPH could be used to calculate the reaction velocities
